Modelo_mod3_032020.m is a Matlab code used for the simulation of the growth curve of Antarctic thraustochytrid Oblongichytrium sp. RT2316-13. The model is based on the genome scale model adapted for the strain that is found in the Excel file ExcelAurant_28102019.xlsx. Flux balance analysis is used to predict the specific growth rate of the biomass, specific synthesis of neutral lipids and specific consumption rate of the nutrients. The code crea_modelo.m transform the excel file into the array model_T.mat used in by Modelo_mod3_032020.m This model was used to generate data presented in the manuscript Dynamic flux balance analysis of biomass and lipid production by Antarctic thraustochytrid Oblongichytrium sp. RT2316-13, 2020, Carolina Shene, Paris Paredes, Liset Flores, Allison Leyton, Juan A. Asenjo, Yusuf Chisti, Biotechnology and Bioengineering, DOI: 10.1002/bit.27463.
Publication: Dynamic flux balance analysis of biomass and lipid production by Antarctic thraustochytrid Oblongichytrium sp. RT2316‐13 | Paris Paredes, Liset Flores, Allison Leyton, Juan A. Asenjo, Yusuf Chisti | Biotechnology and Bioengineering , 6/ 2020 , DOI: 10.1002/bit.27463 | Department of Chemical Engineering, Center of Food Biotechnology and Bioseparations, BIOREN, and Centre of Biotechnology and Bioengineering (CeBiB) | Production of biomass and lipids in batch cultures of the Antarctic thraustochytrid Oblongichytrium sp. RT2316‐13, is reported. The microorganism proved capable of producing nearly 67% docosahexaenoic acid (DHA) and 15% eicosapentaenoic acid (EPA) in its total lipid fraction. Biomass with a maximum total lipid content of 33.5% (wt/wt) could be produced at 15°C in batch culture using a medium containing glucose (20 g/L), yeast extract (10.5 g/L), and other minor components. A lower culture temperature (5°C) reduced biomass and lipid productivities compared to culture at 15°C, but enhanced the DHA and EPA content of the lipids by 6.4‐ and 3.3‐fold, respectively. Both a simple minimally structured mathematical model and a more complex genome‐scale metabolic model (GEM) allowed the fermentation profiles in batch cultures to be satisfactorily simulated, but the GEM provided much greater insight in the biochemical and physiological phenomena underlying the observed behavior. Unlike the simpler model, the GEM could be interrogated for the possible effects of various external factors such as oxygen supply, on the expected outcomes. In silico predictions of oxygen effects were consistent with literature observations for DHA producing thraustochytrids.

Format: Other

This describes Shene2020 - flux balance analysis of biomass and lipid production by Antarctic thraustochytrid Oblongichytrium (BioModels MODEL2006010001).